Category: ANGPTL
Organism: Homo sapiens
Source: CellChatDB, pathway

Members (13):
1. ANGPTL1, ANGPTL2, ANGPTL3, ANGPTL4, ANGPTL7, CDH11, CDH5, LILRB3, SDC1, SDC2, SDC3, SDC4, TLR4